HMS1 (SGD:S000005558)
Organism: Saccharomyces cerevisiae S288C
Type: Gene Ontology causal activity model

Annotated activities:
- HMS1 has DNA-binding transcription factor activity [sequence similarity: PMID 10710415]
- HMS1 has RNA polymerase II cis-regulatory region sequence-specific DNA binding; input MEP2 [direct assay: PMID 39756762]
- HMS1 acts in pseudohyphal growth [genetic interaction: PMID 9832522]
Other statements:
- HMS1 has no recorded location [no data found: GO_REF:0000015]